Pathway figure: Hypothetical model showing that imbalanced LIMK1 and LIMK2 expression activates the WNT/Beta-catenin pathway and leads to CRC progression and EMT-induced metastasis
Paper: Imbalanced LIMK1 and LIMK2 expression leads to human colorectal cancer progression and metastasis via promoting β-catenin nuclear translocation. Yue Zhang, et al. Cell Death Dis. 2018 Jul;9(7):749. PMC6030168, Fig. 7
Possible Homo sapiens genes, matched automatically to the figure's text: CTNNB1, LIMK1, LIMK2

Caption: Hypothetical model showing that imbalanced LIMK1 and LIMK2 expression activates the WNT/β-catenin pathway and leads to CRC progression and EMT-induced metastasis
